Pathway figure: Figure illustrates simplified pathways involved in the development and progression of EC based on KEGG BRITE data (BRITE accession ID: K04503, pathway map ID: map05213)
Paper: Assessment of Cyclin D1 Expression: Prognostic Value and Functional Insights in Endometrial Cancer: In Silico Study. Marcin Szymański, et al. Int J Mol Sci. 2025 Feb;26(3). PMC11816803, F9
Possible Homo sapiens genes, matched automatically to the figure's text: PTEN, CASP9, BAD, ILK, GRB2, APC, CTNNB1, BAX, POLK

Caption: The Figure illustrates simplified pathways involved in the development and progression of EC based on KEGG BRITE data (BRITE accession ID: K04503, pathway map ID: map05213). It outlines the molecular alterations in signaling pathways and genetic changes leading to Type I (endometrioid adenocarcinoma) and Type II (serous adenocarcinoma) EC, with a focus on Cyclin D1 overexpression. In Type I EC, Cyclin D1 is upregulated through β–Catenin-mediated TCF/LEF transcription in the Wnt signaling pathway and is influenced by the MAPK pathway. In Type II EC, Cyclin D1 overexpression is associated with alterations in the p53 and ErbB signaling pathways
